aromatic-L-amino-acid decarboxylase
EC 4.1.1.28
Class: Lyases > Carbon-carbon lyases > Carboxy-lyases
Systematic name: aromatic-L-amino-acid carboxy-lyase
Also called: DOPA decarboxylase; tryptophan decarboxylase; hydroxytryptophan decarboxylase; L-DOPA decarboxylase; aromatic amino acid decarboxylase; 5-hydroxytryptophan decarboxylase; aromatic-L-amino-acid carboxy-lyase (tryptamine-forming)

[Reaction]
(1) L-dopa = dopamine + CO2
(2) 5-hydroxy-L-tryptophan = 5-hydroxytryptamine + CO2

[Reactions in KEGG]
L-Tryptophan <=> Tryptamine + CO2 (R00685)
3,4-Dihydroxy-L-phenylalanine <=> Dopamine + CO2 (R02080)
L-Tyrosine <=> Tyramine + CO2 (R00736)
L-Phenylalanine <=> Phenethylamine + CO2 (R00699)
5-Hydroxykynurenamine + CO2 <=> 5-Hydroxykynurenine (R04909)
5-Hydroxy-L-tryptophan <=> Serotonin + CO2 (R02701)

[Substrates]
L-dopa; 5-hydroxy-L-tryptophan

[Products]
dopamine; CO2; 5-hydroxytryptamine

[Pathways]
Tyrosine metabolism (map00350)
Phenylalanine metabolism (map00360)
Tryptophan metabolism (map00380)
Isoquinoline alkaloid biosynthesis (map00950)
Betalain biosynthesis (map00965)
Metabolic pathways (map01100)
Biosynthesis of secondary metabolites (map01110)

[Comment]
A pyridoxal-phosphate protein. The enzyme also acts on some other aromatic L-amino acids, including L-tryptophan, L-tyrosine and L-phenylalanine.

[Orthologs]
L-tyrosine/L-DOPA decarboxylase (TYDC, K29212)
aromatic-L-amino-acid/L-tryptophan decarboxylase (DDC, TDC, K01593): human DDC; Arabidopsis AAS

[History]
EC 4.1.1.28 created 1961 (EC 4.1.1.26 and EC 4.1.1.27 both created 1961 and incorporated 1972)

[References]
Christenson JG et al. On the identity of DOPA decarboxylase and 5-hydroxytryptophan decarboxylase (immunological titration-aromatic L-amino acid decarboxylase-serotonin-dopamine-norepinephrine). Proc Natl Acad Sci U S A 69:343-7 (1972) PMID:4536745
LOVENBERG W et al. Aromatic L-amino acid decarboxylase. J Biol Chem 237:89-93 (1962) PMID:14466899
McGILVERY RW and COHEN PP. The decarboxylation of L-phenylalanine by Streptococcus faecalis R. J Biol Chem 174:813-6 (1948) PMID:18871240
SEKERIS CE. [ON TYROSINE METABOLISM IN INSECTS. XII. PURIFICATION, PROPERTIES AND SUBSTRATE SPECIFICITY OF DOPA-DECARBOXYLASE]. Hoppe Seylers Z Physiol Chem 332:70-8 (1963) PMID:14054806
WEISSBACH H et al. Studies on the effect of vitamin B6 on 5-hydroxytryptamine (serotonin) formation. J Biol Chem 227:617-24 (1957) PMID:13462983
